SynGO synapse annotation of Septin7
GO-CAM causal activity model. Organism: Rattus norvegicus.
Rationale: Fig 3 shows that when overexpressed SEPT7 induces an increase in dendritic protrusions (Fig3D), while the length and width of the protrusions remain unaltered. When SEPT7 is knocked down, the length and width of the protrusions increase (Fig4A-C), this can be restored by expressing an shRNA-insensitive clone of SEPT7. These data are also replicated by an other lab, see additional reference. The density of dendritic protrusions in not affected by SEPT7 knock-down (Fig4D). This is different from the observations by Xie et al (PMID 17935997) who observed a reduction in protrusion density upon SEPT7 knockdown or mutant SEPT7 overexpression (PMID 17935997 Fig4), which would be in line with the increase of protrusions upon SEPT7 overexpression observed here in Fig3.. Experimental description: M&M: "Hippocampal neurons were prepared from embryonic day 19 Sprague-Dawley rats"
Gene products: Septin7

Annotated activities:
1. activity of Septin7 [PMID 17935993]
   part of: postsynapse organization (occurs in glutamatergic synapse (part of hippocampal formation)) [PMID 17935993]